Type: complex
Organism: Homo sapiens

Targets:
[this complex] up-regulates the activity of PCNA by binding. PMID 12930972

Regulator: RF-C complex
Identifier: SIGNOR-C375
Members: RFC4, RFC2, RFC1, RFC5, RFC3